CLCC1 (Homo sapiens): relations recorded in Comparative Toxicogenomics Database
This database curates links between chemicals and genes. Its gene-to-gene pairs are inferred by rule, often only because both genes are linked to the same chemical, so the cited papers may not show a direct effect.

CLCC1 has its expression controlled by ESR1 [PMID 18310284]; ESR2 [PMID 18310284].
CLCC1 is affected by 2-methylcholine [PMID 21179406]; Arsenic Trioxide [PMID 21461292]; CGP 52608 [PMID 28238834]; FR900359 [PMID 37730182]; N(alpha)-methyl-L-tryptophan [PMID 31054353]; Nicotine [PMID 16949557]; Resveratrol [PMID 23557933]; Selenium [PMID 19244175]; Vitamin E [PMID 19244175]; aristolochic acid A [PMID 33212167]; benzo[a]pyrene [PMID 27901495]; benzo[a]pyrene diol epoxide I [PMID 20018196, 26238291]; bilirubin IXalpha [PMID 20196124]; bis(2-chloroethyl) sulfide [PMID 25102026]; butanal [PMID 26079696]; caffeine [PMID 35688186]; coumarin [PMID 35688186]; coumestrol [PMID 18310284]; cyclosporin A [PMID 20106945, 25562108, 27989131]; disodium selenite [PMID 18175754]; doxorubicin [PMID 29803840]; ivermectin [PMID 32959892]; methyl methanesulfonate [PMID 23649840]; ozone [PMID 35430440]; paracetamol [PMID 22230336, 33387578].
CLCC1 is affected by thapsigargin [PMID 22378314]; tunicamycin [PMID 22378314]; valproic acid [PMID 17292431, 23179753, 25979313, 29154799].
CLCC1 is in a complex with RORA.